spermidine biosynthesis III

Source: MetaCyc pathway diagram

Identifier: PWY-6834

Processes:
1. H+ + arg <=> CO2 + agmatine
   catalysed by: ADC; SpeA; arginine decarboxylase; SpeA (needs or is activated by Mg2+ [outer membrane-bounded periplasmic space], PLP [outer membrane-bounded periplasmic space]) (inhibited by α-monofluoromethylagmatine [outer membrane-bounded periplasmic space], α-monofluoromethylarginine [outer membrane-bounded periplasmic space], α -ethynylagmatine [outer membrane-bounded periplasmic space], α-difluoromethylarginine [outer membrane-bounded periplasmic space], α -allenylagmatine [outer membrane-bounded periplasmic space], putrescine [outer membrane-bounded periplasmic space], spermidine [outer membrane-bounded periplasmic space], (E)-α-monofluoromethyldehydroarginine [outer membrane-bounded periplasmic space]); pyruvoyl-dependent arginine decarboxylase (arginine decarboxylase proenzyme cleavage product β subunit, arginine decarboxylase proenzyme cleavage product α subunit); AdiA (needs or is activated by PLP) (inhibited by L-ornithine, lys, a ureido compound, a guanido compound, spermidine)
2. SAM + H+ => CO2 + dAdoMet
   catalysed by: S-adenosylmethionine decarboxylase; SpeD; b0120 (SpeDβ, SpeDα) (needs or is activated by Mn2+, Ca2+, Mg2+, pyruvate, Fe2+, Al3+, Co2+, Li+, Fe3+) (inhibited by 5'-(aminoiminomethyl)amino-5'-deoxyadenosine, 9-[6(RS)-C-carboxamido-5,6,7-trideoxy-β-D-ribo-octofuranosyl]-9H-purin-6-amine, ethylglyoxalbis(guanylhydrazone), Zn2+, cyanoborohydride, 9-[6(RS)-8-diamino-5,6,7,8-tetradeoxy-β-D-ribo-octofuranosyl]-9H-purin-6-amine, 5'-[(3-aminopropyl)-amino]-5'-deoxyadenosine, methylglyoxalbis(guanylhydrazone), 5'-(dimethylsulfonio)-5'-deoxyadenosine, spermidine, borohydride, 9-[6(S),9-diamino-5,6,7,8,9-pentadeoxy-β-D-ribo-nonafuranosyl]-9H-purin-6-amine, phenylhydrazine, 5'-[(3-aminopropyl)methylamino]-5'-deoxyadenosine, dAdoMet); S-adenosylmethionine decarboxylase (S-adenosylmethionine decarboxylase, α chain, S-adenosylmethionine decarboxylase, β chain) (needs or is activated by putrescine) (inhibited by brocresine, semicarbazide, dAdoMet, methylglyoxalbis(guanylhydrazone))
3. dAdoMet + agmatine => S-methyl-5'-thioadenosine + H+ + N1-(3-aminopropyl)agmatine
   catalysed by: polyamine aminopropyltransferase; SpeB
4. H2O + N1-(3-aminopropyl)agmatine => spermidine + urea
   catalysed by: SpeB; aminopropylagmatine ureohydrolase
